Reaction catalysed:
- a 1-acyl-2-hexadecanoyl-glycerolipid + 2 reduced [2Fe-2S]-[ferredoxin] + O2 + 2 H(+) = a 1-acyl-2-[(7Z)-hexadecenoyl]-glycerolipid + 2 oxidized [2Fe-2S]-[ferredoxin] + 2 H2O
Rhea reactions: a 1-acyl-2-hexadecanoyl-glycerolipid + 2 reduced [2Fe-2S]-[ferredoxin] + O2 + 2 H(+) = a 1-acyl-2-[(7Z)-hexadecenoyl]-glycerolipid + 2 oxidized [2Fe-2S]-[ferredoxin] + 2 H2O (RHEA:46756)
Cofactors recorded on its proteins: Fe(2+) (1)
Pathways recorded on its proteins:
- Lipid metabolism; oxylipin biosynthesis (1)
- Lipid metabolism; polyunsaturated fatty acid biosynthesis (1)

Swiss-Prot proteins (1 in 1 organisms):
- Arabidopsis thaliana (Mouse-ear cress): ADS3 (Q949X0)

This is EC 1.14.19.42, palmitoyl-[glycerolipid] 7-desaturase.
Class: Oxidoreductases (EC 1.-.-.-) > Acting on paired donors, with incorporation or reduction of molecular oxygen. The oxygen incorporated need not be derived from O2 (EC 1.14.-.-) > With oxidation of a pair of donors resulting in the reduction of molecular oxygen to two molecules of water (EC 1.14.19.-)
Comments:
- The enzyme introduces a cis double bond at carbon 7 of a palmitoyl group attached to the sn-2 position of glycerolipids.
- The enzyme from the plant Arabidopsis thaliana is specific for palmitate in monogalactosyldiacylglycerol.
